Irf5: innate immunity interactions
Curated in InnateDB. Organism: Mus musculus.

ALPI interacts with Irf5 (physical association). coimmunoprecipitation, embryonic kidney cell line, PMID 19786094
IFNB1 interacts with Irf5 (physical association; IFNB1 dna). chromatin immunoprecipitation assays, kidney cell line, PMID 18824541
Irf5 interacts with Birc3 (physical association). anti bait coimmunoprecipitation, macrophage, bone marrow, PMID 25565375
Irf5 interacts with IFNA13 (physical association; IFNA13 dna). chromatin immunoprecipitation assays, kidney cell line, PMID 18824541
Irf5 interacts with IFNA4 (physical association; IFNA4 dna). chromatin immunoprecipitation assays, kidney cell line, PMID 18824541
Irf5 interacts with Ifna4 (physical association; Ifna4 dna). chromatin immunoprecipitation assays, kidney cell line, PMID 18332133
Irf5 interacts with Ifnb1 (physical association; Ifnb1 dna). chromatin immunoprecipitation assays, macrophage, ascites, PMID 18332133
Irf5 interacts with Ighg2c (physical association; Ighg2c dna). chromatin immunoprecipitation assay, B cell, PMID 20479222
Irf5 interacts with Il12b (physical association; Il12b dna). chromatin immunoprecipitation assays, macrophage, ascites, PMID 15665823
Irf5 interacts with Il1b (physical association; Il1b dna). chromatin immunoprecipitation assay, macrophage, bone marrow, PMID 25565375
Irf5 interacts with Il7 (physical association; Il7 dna). chromatin immunoprecipitation assay, macrophage, bone marrow, PMID 25565375
Irf5 interacts with Irf8 (physical association; Irf5 dna). chromatin immunoprecipitation array, macrophage, ascites, PMID 21731497
Irf5 interacts with Traf6 (physical association). anti tag coimmunoprecipitation, kidney cell line, PMID 15665823; coimmunoprecipitation, PMID 15665823
Irf5 physically interacts with Myd88 (physical interaction). anti tag coimmunoprecipitation, kidney cell line, PMID 16236719; anti tag coimmunoprecipitation, kidney cell line, PMID 15665823; fluorescent resonance energy transfer, macrophage, ascites, PMID 15665823; unspecified method, PMID 15665823